IL-1 signaling pathway (through p38 cascade) ( IL-1 signaling pathway (through p38 cascade) )
Source: INOH, through Pathway Commons. Organism: Homo sapiens.
The pairs below are inferred automatically from reactions and complexes. Any citations are for those, not for the pair itself. Where INOH names a whole class, such as kinases, every member is listed, tested or not.

Relations between its molecules:
IRAK4 changes the state of IRAK1 [PMID 8599092, 10217414, 11923871, 11960013, 12217523, 12297423 and 11 more].
TRAF6 changes the state of MAP3K7 [PMID 8638164, 10702308, 10838074, 11323434, 11460167, 12217523 and 11 more].
Each of UBE2N, UBE2V1 changes the state of TRAF6 [PMID 10882101, 11057907, 11460167, 12217523, 12242293, 12620219 and 13 more].
IRAK4 controls phosphorylation of IRAK1 [PMID 11960013, 12217523, 12620219, 12721283, 12893815, 14625308 and 5 more].
Found in complexes with one another: IL1A, IL1R1, IL1RAP, IRAK1, IRAK4, MYD88, TOLLIP, TRAF6 [PMID 10465784, 12217523, 12496252, 12620219, 12893815, 15561601].
Found in complexes with one another: IL1B, IL1R1, IL1RAP, IRAK1, IRAK4, MYD88, TOLLIP, TRAF6 [PMID 12620219, 15561601].
Found in complexes with one another: MAP3K7, TAB1, TAB2, TRAF6, UBE2N, UBE2V1 [PMID 11057907, 11460167, 12242293, 12620219, 12893815, 14681455 and 9 more].
Found in complexes with one another: IRAK1, MAP3K7, TAB1, TAB2 [PMID 12620219].

Genes (14): IL1A, IL1B, IL1R1, IL1RAP, IRAK1, IRAK4, MAP3K7, MYD88, TAB1, TAB2, TOLLIP, TRAF6, UBE2N, UBE2V1